Relations of Homo sapiens NECAB3 in Comparative Toxicogenomics Database, through Pathway Commons
This database curates links between chemicals and genes. Its gene-to-gene pairs are inferred by rule, often only because both genes are linked to the same chemical, so the cited papers may not show a direct effect.

NECAB3 is affected by Arsenic [PMID 25304211]; CGP 52608 [PMID 28238834]; acrylamide [PMID 28959563, 32763439]; aristolochic acid A [PMID 33212167]; benzo[a]pyrene [PMID 20106945, 27901495]; bisphenol A [PMID 31601247]; cisplatin [PMID 27392435]; doxorubicin [PMID 29803840]; fulvestrant [PMID 31601247]; gold molecular entity [PMID 34973136]; methyl methanesulfonate [PMID 23649840]; urethane [PMID 28818685]; valproic acid [PMID 29154799].
NECAB3 is in a complex with RORA.